Reaction: UDP (MNXM1102128) + Cyanidin 5-O-beta-D-glucoside 3-O-beta-D-sambubioside (MNXM1371500) + H(+) (MNXM1) = UDP-alpha-D-glucose (MNXM1364019) + Cyanidin 3-O-beta-D-sambubioside (MNXM1368198)
Mass and charge balanced.
Compounds:
- UDP (MNXM1102128; chebi:58223), C9H11N2O12P2, charge -3, SMILES O=C1C=CN([C@@H]2O[C@H](COP(=O)([O-])OP(=O)([O-])[O-])[C@@H](O)[C@H]2O)C(=O)N1
- Cyanidin 5-O-beta-D-glucoside 3-O-beta-D-sambubioside (MNXM1371500; seedM:cpd31139), C32H38O20, charge 0, SMILES O=C1C=C2OC(C3=CC=C(O)C(O)=C3)=C(O[C@@H]3O[C@H](CO)[C@@H](O)[C@H](O)[C@H]3O[C@@H]3OC[C@@H](O)[C@H](O)[C@H]3O)C=C2C(O[C@@H]2O[C@H](CO)[C@@H](O)[C@H](O)[C@H]2O)=C1
- H(+) (MNXM1; mnx:PROTON), H, charge 1, SMILES [H+]
- UDP-alpha-D-glucose (MNXM1364019; chebi:58885), C15H22N2O17P2, charge -2, SMILES O=C1C=CN([C@@H]2O[C@H](COP(=O)([O-])OP(=O)([O-])O[C@H]3O[C@H](CO)[C@@H](O)[C@H](O)[C@H]3O)[C@@H](O)[C@H]2O)C(=O)N1
- Cyanidin 3-O-beta-D-sambubioside (MNXM1368198; seedM:cpd31136), C26H28O15, charge 0, SMILES O=C1C=C(O)C=C2OC(C3=CC=C(O)C(O)=C3)=C(O[C@@H]3O[C@H](CO)[C@@H](O)[C@H](O)[C@H]3O[C@@H]3OC[C@@H](O)[C@H](O)[C@H]3O)C=C12

The same reaction in each source database:
- ModelSEED: UDP-glucose + Cyanidin 3-O-beta-D-sambubioside = UDP + Cyanidin 5-O-beta-D-glucoside 3-O-beta-D-sambubioside
- ModelSEED: UDP-glucose + cpd31646 = UDP + cyanidin 3-sambubioside 5-glucoside

Names: UDP-alpha-D-glucose:cyanidin-3-O-beta-D-sambubioside 5-O-glucosyltransferase

Source identifiers: ModelSEED rxn40134, ModelSEED rxn48540
MetaNetX MNXR197595
